Equation: (S)-2-amino-6-oxohexanoate + NAD(+) + H2O = L-2-aminoadipate + NADH + 2 H(+)
Left side:
- (S)-2-amino-6-oxohexanoate [L-allysine zwitterion]: CHEBI:58321; formula C6H11NO3, charge 0; SMILES [NH3+][C@@H](CCCC=O)C(=O)[O-]
- NAD(+) [NAD(1−)]: CHEBI:57540; formula C21H26N7O14P2, charge -1; SMILES NC(=O)c1ccc[n+]([C@@H]2O[C@H](COP(=O)([O-])OP(=O)([O-])OC[C@H]3O[C@@H](n4cnc5c(N)ncnc54)[C@H](O)[C@@H]3O)[C@@H](O)[C@H]2O)c1
- H2O [water]: CHEBI:15377; formula H2O, charge 0; SMILES O
Right side:
- L-2-aminoadipate [L-2-aminoadipate(1−)]: CHEBI:58672; formula C6H10NO4, charge -1; SMILES [NH3+][C@@H](CCCC(=O)[O-])C(=O)[O-]
- NADH [NADH(2−)]: CHEBI:57945; formula C21H27N7O14P2, charge -2; SMILES NC(=O)C1=CN([C@@H]2O[C@H](COP(=O)([O-])OP(=O)([O-])OC[C@H]3O[C@@H](n4cnc5c(N)ncnc54)[C@H](O)[C@@H]3O)[C@@H](O)[C@H]2O)C=CC1
- 2 x H(+) [hydron]: CHEBI:15378; formula H, charge 1; SMILES [H+]
Reaction SMILES (left to right): [H]C(=O)CCC[C@H]([NH3+])C(=O)[O-].NC(=O)C1=CC=C[N+]([C@@H]2O[C@H](COP(=O)([O-])OP(=O)([O-])OC[C@H]3O[C@@H](N4C=NC5=C4N=CN=C5N)[C@H](O)[C@@H]3O)[C@@H](O)[C@H]2O)=C1.[H]O[H]>>[NH3+][C@@H](CCCC(=O)[O-])C(=O)[O-].NC(=O)C1=CN([C@@H]2O[C@H](COP(=O)([O-])OP(=O)([O-])OC[C@H]3O[C@@H](N4C=NC5=C4N=CN=C5N)[C@H](O)[C@@H]3O)[C@@H](O)[C@H]2O)C=CC1.[H+].[H+]
Status: approved, chemically balanced.
Specific form of: an aldehyde + NAD(+) + H2O = a carboxylate + NADH + 2 H(+) (RHEA:16185)

Enzymes curated in Swiss-Prot (13 proteins, 13 organisms):
- Acanthopagrus schlegelii (Black porgy): aldh7a1 (P83402; experimental; PMID:11959129)
- Ctenopharyngodon idella (Grass carp) (Leuciscus idella): aldh7a1 (P84463; experimental; PMID:14602152)
- Homo sapiens (Human): ALDH7A1 (P49419; physiological direction left-to-right; experimental; PMID:16491085, PMID:20207735, PMID:20554659, PMID:31302938, PMID:31652343, PMID:38604394)
- Saccharomyces cerevisiae (strain ATCC 204508 / S288c) (Baker's yeast): LYS2 (P07702; experimental; PMID:10320345)
- Bos taurus (Bovine): ALDH7A1 (Q2KJC9; physiological direction left-to-right; by similarity)
- Candida albicans (Yeast): LYS2 (Q12572; by similarity)
- Candida glabrata (strain ATCC 2001 / BCRC 20586 / JCM 3761 / NBRC 0622 / NRRL Y-65 / CBS 138) (Yeast) (Nakaseomyces glabratus): LYS2 (Q6FMI5; by similarity)
- Danio rerio (Zebrafish) (Brachydanio rerio): aldh7a1 (A0A8M1PLI9; physiological direction left-to-right; curator inference; PMID:29053735, PMID:29061647)
- Eremothecium gossypii (strain ATCC 10895 / CBS 109.51 / FGSC 9923 / NRRL Y-1056) (Yeast) (Ashbya gossypii): LYS2 (Q75BB3; by similarity)
- Mus musculus (Mouse): Aldh7a1 (Q9DBF1; physiological direction left-to-right; by similarity)
- Penicillium chrysogenum (Penicillium notatum): lys2 (O74298; by similarity)
- Rattus norvegicus (Rat): Aldh7a1 (Q64057; physiological direction left-to-right; by similarity)
- Schizosaccharomyces pombe (strain 972 / ATCC 24843) (Fission yeast): lys1 (P40976; by similarity)

Literature: PMID:4285660, PMID:9355735, PMID:26260980, PMID:20207735, PMID:11098140

Enzyme classification: EC 1.2.1.31, L-aminoadipate-semialdehyde dehydrogenase
Gene Ontology function: GO:0004043 L-aminoadipate-semialdehyde dehydrogenase [NAD(P)+] activity
Cross-references: MetaCyc 1.2.1.31-RXN; MetaCyc ALLYSINE-DEHYDROG-RXN; Reactome R-HSA-70941.7; KEGG R03102
Comment: Multi-step reaction: RHEA:25121 and RHEA:49476.
Rhea entry RHEA:12308.
